Organism: Homo sapiens
Source: PanglaoDB, cell type

Members (95):
1. ADAMTS14, AHR, CCL3, CCL4, CCL5, CD2, CD244, CD247, CD27, CD33, CD3G, CD69, CD7, CD8A, CHSY1, CLEC2D, CMA1, CSF2, CST7, CTSW, CXCR4, DOCK2, DOK2, DPP4, DUSP2, FASLG, FCGR3A, FGFBP2, FHL2, GNLY, GZMA, GZMB, GZMH, GZMK, GZMM, HMBOX1, HOPX, HSD11B1, IFNG, IL18R1, IL2RB, IL2RG, IL32, ITGA2, ITGAM, ITGAX, KIR2DL1, KIR3DL1, KIT, KLRB1
2. KLRC1, KLRC2, KLRD1, KLRF1, KLRG1, KLRK1, LAIR2, LAT, LILRB1, NCR1, NCR3, NKG7, P12399, P20937, P27811, P27812, P27814, PCDH15, PRF1, Q60651, Q60652, Q60654, Q60682, Q64329, Q8CJC7, Q8VD98, Q99JB4, Q9QZA0, S100A4, SAMD3, SEMA6D, SERPINB9, SH2D2A, SIGLEC7, SLAMF6, SLAMF7, SPON2, STYK1, TBX21, TGFB1, TRDC, TXK, XCL1, XCL2, ZBTB16

Category: NK cells